Curated chemical-gene interactions, Comparative Toxicogenomics Database
Organism: organism not stated

The compound results in decreased activity of protein:
- MAP2K1, MAP2K2, RAF1 (PMID 23587417)

Compound: RO5126766 (MeSH C577924)
